Model of two hypothetical signaling pathways whereby eATP could induce an increase in [Ca2+]cyt
Role of Ca2+ in Mediating Plant Responses to Extracellular ATP and ADP. Greg Clark, et al. Int J Mol Sci. 2018 Nov;19(11):3590. PMC6274673, F1

Model of two hypothetical signaling pathways whereby eATP could induce an increase in [Ca2+]cyt. In this model, two potential receptors could initiate the signaling pathway. The one starting with P2K1 is much better documented and supported by published data, whereas the one starting with a postulated (and as yet unknown) receptor is supported only by indirect evidence. The sequence of signaling steps initiated by P2K1 would include: 1, the binding of ATP to the plasma membrane-localized P2K1 receptor, thus activating its protein kinase activity; 2, the receptor-induced phosphorylation and activation of the RBOHD subunit of NADPH oxidase; 3, increased accumulation of reactive oxygen species (ROS) in the extracellular matrix (ECM); 4, ROS-induced opening of calcium channels; 5, increase in the [Ca2+]cyt. This increase could then further activate RBOHD to synthesize more ROS (Steps 6 and 7). The sequence of signaling steps initiated by the postulated unknown receptor would include: 1′, the binding of ATP to the receptor; 2′, activation of Gα; 3′, the direct or indirect induction of Ca2+ channel activity by Gα; and 4′, increase in the [Ca2+]cyt. There is also evidence for an as-yet unidentified pathway whereby receptor activation leads to the release of Ca2+ from internal stores, such as vacuoles and mitochondria. Dotted lines indicate steps mediated by as-yet unknown mechanisms.
